Glucogen‐like peptide‐1 and cancer
Cancer biology in diabetes. Shi Sen, et al. J Diabetes Investig. 2014 May 4;5(3):251-264. PMC4020326, F2

Glucogen‐like peptide‐1 and cancer. Mechanism of GLP‐1‐potentiated insulin secretion in β‐cells and a possible cancer pathway. AC, adenylatecyclase; ADP, adenosine diphosphate; ATP, adenosine triphosphate; IGF‐BP3, insulin‐like growth factor binding‐protein 3; cAMP, cyclic adenosine monophosphate; IGF, insulin‐like growth factor; PI3‐Akt; phosphatidyl‐inositol 3‐kinase‐Protein Kinase B; PKA, protein kinase A; PPARγ, peroxisome proliferator‐activated receptor‐γ; Ras‐ERK, renin–angiotensin system–extracellular regulated protein kinases.

Text mining of the figure suggests these Homo sapiens genes: IGF1, IGF2, IGFBP3, IGF1R
Text mining of the figure suggests these Mus musculus genes: ac, Igf1, Igf2, Igfbp3
